benzyloxycarbonyl-phenylalanylarginine-4-methylcoumaryl-7-amide
Homo sapiens, Comparative Toxicogenomics Database, MeSH C021159

Interactions in context:
- Chondroitin Sulfates promotes the reaction [CTSB protein results in increased cleavage of benzyloxycarbonyl-phenylalanylarginine-4-methylcoumaryl-7-amide] (PMID 25833952)
- CTSB protein results in increased cleavage of benzyloxycarbonyl-phenylalanylarginine-4-methylcoumaryl-7-amide (PMID 25833952)
- Chondroitin Sulfates promotes the reaction [CTSK protein results in increased cleavage of benzyloxycarbonyl-phenylalanylarginine-4-methylcoumaryl-7-amide] (PMID 25833952)
- CTSK protein results in increased cleavage of benzyloxycarbonyl-phenylalanylarginine-4-methylcoumaryl-7-amide (PMID 25833952)
- Chondroitin Sulfates promotes the reaction [CTSL protein results in increased cleavage of benzyloxycarbonyl-phenylalanylarginine-4-methylcoumaryl-7-amide] (PMID 25833952)
- CTSL protein results in increased cleavage of benzyloxycarbonyl-phenylalanylarginine-4-methylcoumaryl-7-amide (PMID 25833952)
- Chondroitin Sulfates promotes the reaction [CTSS protein results in increased cleavage of benzyloxycarbonyl-phenylalanylarginine-4-methylcoumaryl-7-amide] (PMID 25833952)
- CTSS protein results in increased cleavage of benzyloxycarbonyl-phenylalanylarginine-4-methylcoumaryl-7-amide (PMID 25833952)
